Organism: Drosophila melanogaster

Steps (the source gives no order):

Step 1: Monomeric PGN bound PGRP-LCx heterodimerises with PGRP-LCa at the plasma membrane
Equation: PGRP-LCa + Mono PGN:PGRP-LCx → Mono PGN:PGRP-LCx:PGRP-LCa
Compartment: plasma membrane
Peptidoglycan recognition protein, PGRP-LCa receptor shows only a low affinity for monomeric peptidoglycans (PGN). However, when monomeric PGN binds to PGRP-LCx receptor primarily through its elongated stem peptide, the unique disaccharide GlcNAc-MurNAc(anhydro) residues of the ligand are then presented by PGRP-LCx receptor in such a way as to make favourable interactions with the PGRP-LCa receptor ectodomain. The receptors are now in close proximity and can heterodimerise.
Where:
  Mono PGN:PGRP-LCx = complex of tat-BP, PGRP-LCx
  Mono PGN:PGRP-LCx:PGRP-LCa = complex of PGRP-LCx:PGRP-LCa, tat-BP
  PGRP-LCx:PGRP-LCa = complex of PGRP-LCa, PGRP-LCx
PMID: 16006509, 16767093, 16556841, 15843462, 16428381
Follows, from another pathway: Monomeric PGN binds to PGRP-LCx at the plasma membrane
Leads on, in another pathway, to: Assembly of the PGN:PGRP-LC oligomer receptor 'signalling complex'

Step 2: Polymeric PGN bound PGRP-LCx multimerises at the plasma membrane
Equation: PGRP-LCx + Poly PGN:PGRP-LCx → Poly PGN:PGRP-LCx oligomer
Compartment: plasma membrane
The binding of polymeric peptidoglycan (PGN) to PGRP-LCx receptor results in adjacent PGRP-LCx receptors additionally binding to PGN. This brings the receptors into close enough proximity for them to multimerise.
Where:
  Poly PGN:PGRP-LCx = complex of PGRP-LCx, Poly PGN
  Poly PGN = complex of tat-BP, (GlcNAc+MurNac)n
  Poly PGN:PGRP-LCx oligomer = complex of PGRP-LCx oligomer, Poly PGN
PMID: 15657141, 15142531, 15843462
Follows, from another pathway: Polymeric PGN binds to PGRP-LCx at the plasma membrane
Leads on, in another pathway, to: Assembly of the PGN:PGRP-LC oligomer receptor 'signalling complex'

Step 3: Monomeric PGN bound PGRP-LE oligomerises in the cytosol
Equation: Mono PGN:PGRP-LE → Mono PGN:PGRP-LE oligomer
Compartment: cytosol
The binding of monomeric peptidoglycans (PGN) to PGRP-LE receptor results in adjacent PGRP-LE receptors binding to the complex and forming a PGRP-LE oligomer.
Where:
  Mono PGN:PGRP-LE = complex of PGRP-LE, tat-BP
PMID: 16767093, 16428381
Follows, from another pathway: Monomeric PGN binds to PGRP-LE in the cytosol
Leads on, in another pathway, to: Assembly of the monomeric PGN:PGRP-LE oligomer receptor 'signalling complex'

Participating genes (2): PGRP-LC, PGRP-LE

These steps make up the pathway: Peptidoglycan bound PGRP-LC/LE oligomerises
Reactome R-DME-209266

Parent pathway: Formation of the PGN:PGRP-LC/LE receptor 'signalling complex'

Spatzle (SPZ) dimer binding leads to Toll (TL) receptor homodimerisation and activation.
PMID: 15199954